MNXR160707: O-Phospho-4-hydroxy-L-threonine aminotransferase

Reaction: 2-Oxo-3-hydroxy-4-phosphobutanoate + L-glutamate = 2-oxoglutarate + 4-(phosphooxy)-L-threonine
Not balanced or not checked.
Compounds:
- 2-Oxo-3-hydroxy-4-phosphobutanoate (MNXM1091724; biggM:2o3h4pbut)
- L-glutamate (MNXM741173; chebi:29985), C5H8NO4, charge -1, SMILES [NH3+][C@@H](CCC(=O)[O-])C(=O)[O-]
- 2-oxoglutarate (MNXM1368744; chebi:16810), C5H4O5, charge -2, SMILES O=C([O-])CCC(=O)C(=O)[O-]
- 4-(phosphooxy)-L-threonine (MNXM759; chebi:58452), C4H8NO7P, charge -2, SMILES [NH3+][C@H](C(=O)[O-])[C@H](O)COP(=O)([O-])[O-]

The same reaction in each source database:
- BiGG PHTHAT (O-Phospho-4-hydroxy-L-threonine aminotransferase): L-Glutamate + 2-Oxo-3-hydroxy-4-phosphobutanoate = 2-Oxoglutarate + O-Phospho-4-hydroxy-L-threonine
